A KEGG ortholog group

Reactions catalysed:
  di-trans,poly-cis-Undecaprenyl diphosphate + H2O <=> di-trans,poly-cis-Undecaprenyl phosphate + Orthophosphate (R05627)

Pathways:
  Peptidoglycan biosynthesis (map00550)
  Teichoic acid biosynthesis (map00552)

Functional classification:
  KEGG Orthology (KO) > Brite Hierarchies > Protein families: metabolism > Peptidoglycan biosynthesis and degradation proteins
  Enzymes > 3. Hydrolases > 3.6  Acting on acid anhydrides > 3.6.1  In phosphorus-containing anhydrides > 3.6.1.27  undecaprenyl-diphosphate phosphatase
  Peptidoglycan biosynthesis and degradation proteins > Precursor biosynthesis > Diphosphatase

The ortholog described above: undecaprenyl-diphosphatase
KEGG ortholog K06153
Symbol: bacA
EC: 3.6.1.27

Genes in model organisms:
  Escherichia coli K-12 MG1655: bacA
  Bacillus subtilis subsp. subtilis 168: yubB
  Mycobacterium tuberculosis H37Rv: Rv2136c
  Pseudomonas aeruginosa PAO1: bacA
  Synechocystis sp. PCC 6803: sll0210

Cross-references:
  COG: COG1968
  GO: 0050380

References:
  El Ghachi M et al. Identification of multiple genes encoding membrane proteins with undecaprenyl pyrophosphate phosphatase (UppP) activity in Escherichia coli. J Biol Chem 280:18689-95 (2005) doi:10.1074/jbc.M412277200
